Regulon: Rv0067c regulon
Organism: Mycobacterium tuberculosis H37Rv
Source: Abasy Atlas
Regulator gene: transcriptional regulator

Activated targets (1):
- Rv0067c, transcriptional regulator: weak evidence

Repressed targets (1):
- Rv0068, oxidoreductase: weak evidence

Targets with no stated sign (1):
- PE22, PE family protein PE22: weak evidence
